Pathway: L-arginine biosynthesis
Organism: Campylobacter lari (strain RM2100 / D67 / ATCC BAA-1060)

Class: Amino-acid biosynthesis

Sub-pathway: L-arginine from L-ornithine and carbamoyl phosphate
Step 2 of 3: Argininosuccinate synthase, gene argG (Cla_0754), UniProt B9KG97, EC 6.3.4.5
  L-citrulline + L-aspartate + ATP = 2-(N(omega)-L-arginino)succinate + AMP + diphosphate + H(+) [RHEA:10932]
  Location: Cytoplasm
  Evidence for the pathway: by sequence model
